Pathway figure: Synthesis and Identification of New 4-Arylidene Curcumin Analogs as Potential Anticancer Agents Targeting Nuclear FactorKB Signaling Pathway
Paper: Synthesis and Identification of New 4-Arylidene Curcumin Analogs as Potential Anticancer Agents Targeting Nuclear Factor-κB Signaling Pathway. Xu Qiu, et al. J Med Chem. ;53(23):8260-8273. PMC3990230, F1
Possible Homo sapiens genes, matched automatically to the figure's text: ART1, ART2P, CYCSP39, TIMP1

Caption: . Synthesis of compounds 1-6 and 13-37.
